superpathway of anthocyanin biosynthesis (from pelargonidin 3-O-glucoside)

Organisms with evidence: Dahlia pinnata, Glandularia x hybrida, Ipomoea nil, Ipomoea purpurea, Perilla frutescens, Salvia splendens, Silene dioica
Source: MetaCyc
The source copy stores no step order; order and directions below are inferred from shared metabolites.

Steps:
1. UDP-α-D-glucose + pelargonidin-3-O-β-D-glucoside => pelargonidin-3,5-di-O-β-D-glucoside + UDP + H+ (EC 2.4.1.-; RXN-7828)
   enzyme: UDP-D-glucose:pelargonidin-3-O-β-D-glucoside 5-O-glucosyltransferase, gene not recorded; inhibited by p-chloromercuribenzoate
   enzyme: UDP-D-glucose:pelargonidin-3-O-beta-D-glucoside 5-O-glucosyltransferase [Glandularia x hybrida], encoded by HGT8
   enzyme: UDP-D-glucose:pelargonidin-3-O-beta-D-glucoside 5-O-glucosyltransferase [Perilla frutescens], encoded by PF3R4
2. pelargonidin-3,5-di-O-β-D-glucoside + (E)-caffeoyl-CoA => bisdemalonylsalvianin + coenzyme A (EC 2.3.1.-; RXN-8138)
   enzyme: caffeoyl-CoA:pelargonidin-3,5-diglucoside-6''-O-acyltransferase [Perilla frutescens], encoded by AT208 (Q9MBC1); inhibited by diethylpyrocarbonate, Zn2+, Al3+, N-ethylmaleimide, p-chloromercuribenzoate
3. pelargonidin-3-O-β-D-glucoside + (E)-caffeoyl-CoA => pelargonidin 3-O-β-D-caffeoylglucoside + coenzyme A + H+ (EC 2.3.1.-; RXN-7997)
   enzyme: pelargonidin 3-O-glucoside 6''-O-caffeoyltransferase, gene not recorded (protein anthocyanidin glucoside 6''-O-acyltransferase); inhibited by calcium chloride, copper sulfate, iron(II) sulfate, p-chloromercuribenzoate, zinc dichloride
   enzyme: caffeoyl-CoA:pelargonidin-3-O-β-D-glucoside-6''-O-acyltransferase [Perilla frutescens], encoded by AT208 (Q9MBC1); inhibited by diethylpyrocarbonate, N-ethylmaleimide, p-chloromercuribenzoate, Al3+, Zn2+
4. UDP-α-D-glucose + pelargonidin 3-O-β-D-caffeoylglucoside => bisdemalonylsalvianin + UDP (EC 2.4.1.-; RXN-8140)
   no enzyme is linked to this step in the database
5. bisdemalonylsalvianin + malonyl-CoA => coenzyme A + monodemalonylsalvianin (EC 2.3.1.172; 2.3.1.172-RXN)
   enzyme: malonyl-CoA:pelargonidin-3-O-(6-caffeoyl-β-D-glucoside)-5-O-β-D-glucoside 6-O-malonyltransferase, gene not recorded (protein anthocyanin 5-O-glucoside-6'''-O-malonyltransferase); inhibited by Hg2+, N-ethylmaleimide, Cu2+, caffeate (competitive), 4-coumarate (competitive), acetyl-CoA, diethylpyrocarbonate
   enzyme: malonyl-CoA:pelargonidin-3-O-(6-caffeoyl-beta-D-glucoside)-5-O-beta-D-glucoside 6-O-malonyltransferase [Salvia splendens], encoded by Ss5MaT1; located in cytosol
   follows step 2
6. monodemalonylsalvianin + malonyl-CoA => salvianin + coenzyme A (EC 2.3.1.214; RXN-8139)
   enzyme: anthocyanin 5-O-glucoside-4'''-O-malonyltransferase, gene not recorded; inhibited by caffeate, acetyl-CoA, diethylpyrocarbonate, Cu2+, N-ethylmaleimide, bisdemalonylsalvianin, Zn2+, Hg2+, Cd2+, coenzyme A
   enzyme: anthocyanin 5-O-glucoside-4'''-O-malonyltransferase [Salvia splendens], encoded by Ss5MaT2
7. UDP-β-L-rhamnose + pelargonidin-3-O-β-D-glucoside => pelargonidin-3-O-rutinoside + UDP + H+ (EC 2.4.1.-; RXN-7830)
   enzyme: pelargonidin-3-O-glucoside-6''-O-rhamnosyltransferase, gene not recorded (protein anthocyanidin 3-O- glucoside 6"-O-rhamnosyltransferase); activated by Mg2+, Mn2+, Co2+; inhibited by p-chloromercuribenzoate, N-ethylmaleimide
8. UDP-α-D-glucose + pelargonidin-3-O-rutinoside => pelargonidin-3-O-rutinoside-5-O-β-D-glucoside + UDP + H+ (EC 2.4.1.116; RXN-7832)
   enzyme: anthocyanidin-3-O-rutinoside-5-O-glucosyltransferase, gene not recorded; inhibited by Hg2+
9. pelargonidin-3-O-β-D-glucoside + malonyl-CoA => pelargonidin-3-O-(6"-O-malonyl-β-D-glucoside) + coenzyme A (EC 2.3.1.171; RXN-7834)
   enzyme: pelargonidin 3-O-glucoside 6"-O-malonyltransferase [Chrysanthemum x morifolium], encoded by 3MaT1 (Q6WB13), 3MaT2 (Q6WB12)
   enzyme: anthocyanidin-3-O-glucoside-6"-O-malonyltransferase [Dahlia pinnata], encoded by 3MaT (Q8GSN8); inhibited by N-ethylmaleimide, Cu2+
10. (E)-4-coumaroyl-CoA + pelargonidin-3-O-β-D-glucoside => pelargonidin 3-O-β-D-p-coumaroylglucoside + coenzyme A (EC 2.3.1.-; RXN-7998)
   enzyme: pelargonidin 3-O-glucoside 6''-O-p-coumaroyltransferase, gene not recorded (protein anthocyanidin glucoside 6''-O-acyltransferase); inhibited by iron(II) sulfate, p-chloromercuribenzoate, calcium chloride, zinc dichloride, copper sulfate, zinc sulfate
   enzyme: 4-coumaroyl-CoA:pelargonidin-3-O-β-D-glucoside-6''-O-acyltransferase [Perilla frutescens], encoded by AT208 (Q9MBC1); inhibited by diethylpyrocarbonate, Zn2+, Al3+, p-chloromercuribenzoate, N-ethylmaleimide
11. UDP-α-D-glucose + pelargonidin-3-O-β-D-glucoside => pelargonidin 3-O-sophoroside + UDP + H+ (EC 2.4.1.-; RXN-8177)
   enzyme: pelargonidin 3-O-glucoside 2''-O-glucosyltransferase, gene not recorded (protein anthocyanidin 3-O-glucoside 2''-O-glucosyltransferase)
   enzyme: pelargonidin 3-O-glucoside 2''-O-glucosyltransferase [Ipomoea purpurea], encoded by Ip3GGT
   enzyme: pelargonidin 3-O-glucoside 2''-O-glucosyltransferase [Ipomoea nil], encoded by Dusky

Genes (10): HGT8, PF3R4, AT208, Ss5MaT1, Ss5MaT2, 3MaT1, 3MaT2, 3MaT, Ip3GGT, Dusky

Identifier: PWY-5312
Pathway class: Anthocyanin Biosynthesis
Sub-pathways: pelargonidin conjugates biosynthesis; salvianin biosynthesis
Expected taxonomic range: Spermatophyta
Expected taxonomic range: Magnoliopsida
References: PMID 751641, 11809447, 15842621, 11598135, 12481098, 15165190, 11905966, 10066805, 10845463

Summary:
General Background

The superpathway of anthocyanin biosynthesis that originates from pelargonidin 3-O-glucoside comprises the formation of compounds such as salvianin, anthocyanidin sophoroside and pelargondin conjugates. Those anthocyanins contribute to the wide variation of flower colors in various species being likewise attractive for pollinating insects and floriculturists.

Salvianin, the predominant anthocyanin causing the scarlet flower coloration of Salvia splendens has two malonyl groups linked to the 4" and 6"-hydroxyl groups of the 5-glucosyl moiety [PMID 11809447]. Its biosynthesis represents a species-specific variety of the decoration of pelargonin that involves glucosylation and aromatic and aliphatic acylation to increase stability, solubility and color variation of the chromophoric anthocyanins [PMID 10066805, 10845463].

Anthocyanins are produced in two distinguished sets of reactions, the first one (early-stage) leading to the first stable anthocyanidin, i.e. anthocyanidin-3-O-glucosides and the second one (late-stage) comprising further modification of those compounds such as glycosylation, acylation and methylation. These late-stage reactions are concerned with fine adjustment for a variety of floral color which is diverse and less understood than the steps involved in the early-stage reactions [PMID 10066805] [PMID 10845463]. The decoration of pelargonidin is typical for a variety of plants such as Perilla frutescens, Glandularia x hybrida, Silene dioica [PMID 10066805] and Dahlia pinnata [PMID 12481098]. Many of the above mentioned plants are characterized by anthocyanins that are intermediately 5-O-glucosylated. Anthocyanidins often occur as sophoroside, i.e. a diglucoside that consists of glucose attached to the 2''-O-position of the 3-O-glucose moiety of anthocyanidins. The anthocyanidin that confers the bright blue color to Ipomoea nil (a member of the Convolvulacea) is a sophoroside that forms a complex with several caffeoyl residues, known as Wedding Bells anthocyanin (HBA). Reddish-brown flowers of dusky mutants of Ipomoea nil contain Heavenly Blue antocyanin (WBA) representing the most favorite flower hue for Japanese floriculturists [PMID 15842621].

About This Pathway

Salvianin: Pelargonidin 3-O-β-D-glucoside represents the starting compound that is stepwise converted into bisdemalonylsalvianin, the precursor for the aliphatic acylation with malonyl-CoA. Those reactions involve 5-O-glucosylation [PMID 10066805] and 3-aromatic acylation with caffeic acid [Fujiwara98] [PMID 10845463] which may proceed via two parallel pathway branches. Bisdemalonylsalvianin is further malonylated twice on its 5-O-glucosidic moiety which is carried out by two different regio-specific malonyltransferases [PMID 11598135] [PMID 15165190].

Pelargonidin conjugates: The 5-O-glucosylation of anthocyanidin-3-O-glucosides, catalyzed by the anthocyanin 5-O-glucosyltransferase (5-GT) does not significantly change the color of anthocyanins but is important for further modification of anthocyanin molecules [PMID 11905966, 10066805]. A significant contribution to intensification of color and color shift towards blue is accomplished by aromatic acylation with hydroxycinnamic acids of the anthocyanin molecules due to a bathochromic shift. The enzyme catalyzing this step, anthocyanin 3-O-glucoside-6"-O-acyltransferase has been characterized in Perilla frutescens [Fujiwara98] [PMID 10845463]. The exact metabolic succession of aromatic acylation (C-ring 3-position, A-ring 5-position) of the anthocyanin glucosides (mono-, diglucoside) is not known and may depend on the species involved. The malonylation of anthocyanins, for instance catalyzed by the anthocyanidin 3-O-glucoside-6"-O-malonyltransferase [PMID 12481098] generally occurs under strict regiocontrol during the late stage of their biosynthesis. Other modifications of the anthocyanins involve further glycosylations catalyzed by anthocyanidin 3-O-glucoside-6"-O-rhamnosyltransferase [Kamsteeg80] and anthocyanidin 3-O-rutinoside-5-O-glucosyltransferase [PMID 751641].

Anthocyanin sophoroside: The crucial step in the formation of anthocyanidin sophoroside as precursors for HBA and WBA in Ipomoea is catalyzed by the anthocyanidin 3-O-glucoside 2-O''-glucosyltransferase (3GGT). The enzyme adds glucose to anthocyanidin 3-glucosides at the 2''-O-position of the glucose moiety forming the corresponding sophorosides. Although the enzyme accepts all three major anthocyanidin 3-O-glucoside, anthocyanidin 3,5-diglucoside are not suitable substrates for the 3GGT [PMID 15842621].
